azicemicin B biosynthetic gene cluster from Kibdelosporangium sp. MJ126-NF4 (MIBiG BGC0000202)

Organism: Kibdelosporangium sp. MJ126-NF4 (NCBI taxon 703222)
Biosynthetic class: PKS
Locus: GU134622.1
Annotation: completeness unknown, quality questionable.

Compounds
- azicemicin B: C22H23NO9, 445.1373 Da; SMILES COC1=C(O)C2=C(C=C1O)C(OC)=C1C(C(=O)CC3CC(O)(CC(=O)C13O)C1CN1)=C2O; bioactivity: antibacterial; database ids npatlas:NPA04525

Genes, in cluster order
- azicR2 (ADB02831.1; 214 aa, - strand): AzicR2. predicted role: regulatory
- azicR1 (ADB02832.1; 404 aa, - strand): AzicR1. predicted role: regulatory
- azicO1 (ADB02833.1; 538 aa, - strand): AzicO1. predicted role: biosynthetic, additional
- azicZ (ADB02834.1; 232 aa, + strand): AzicZ
- azicU1 (ADB02835.1; 594 aa, - strand): AzicU1
- azicU2 (ADB02875.1; 464 aa, - strand): AzicU2
- azicO2 (ADB02836.1; 385 aa, - strand): AzicO2. predicted role: biosynthetic, additional; domains p450
- azicO3 (ADB02837.1; 489 aa, + strand): AzicO3. predicted role: biosynthetic, additional
- azicY (ADB02838.1; 442 aa, - strand): AzicY. predicted role: transport
- azicX (ADB02839.1; 136 aa, - strand): AzicX
- azicU3 (ADB02840.1; 149 aa, - strand): AzicU3
- azicR3 (ADB02841.1; 229 aa, + strand): AzicR3. predicted role: regulatory
- azicO4 (ADB02842.1; 503 aa, + strand): AzicO4. predicted role: biosynthetic, additional
- azicA (ADB02843.1; 422 aa, + strand): AzicA. predicted role: biosynthetic; domain order PKS_KS(Iterative-KS)
- azicB (ADB02844.1; 403 aa, + strand): AzicB. predicted role: biosynthetic; domain order PKS_KS(Iterative-KS)
- azicC (ADB02845.1; 86 aa, + strand): AzicC. predicted role: biosynthetic, additional; domain order ACP
- azicD (ADB02846.1; 257 aa, + strand): AzicD. predicted role: biosynthetic, additional; domain order PKS_KR
- azicE (ADB02847.1; 316 aa, + strand): AzicE. predicted role: biosynthetic, additional; domain order Polyketide_cyc2 - Polyketide_cyc2
- azicO5 (ADB02848.1; 451 aa, + strand): AzicO5. predicted role: biosynthetic, additional
- azicF (ADB02849.1; 249 aa, + strand): AzicF. predicted role: biosynthetic, additional; domain order PKS_KR
- azicG (ADB02850.1; 518 aa, + strand): AzicG. predicted role: biosynthetic, additional
- azicH (ADB02851.1; 194 aa, + strand): AzicH
- azicO6 (ADB02852.1; 274 aa, + strand): AzicO6. predicted role: biosynthetic, additional
- azicO7 (ADB02853.1; 363 aa, + strand): AzicO7. predicted role: biosynthetic, additional
- azicU4 (ADB02866.1; 52 aa, + strand): AzicU4
- azicU5 (ADB02867.1; 353 aa, + strand): AzicU5
- azicU6 (ADB02865.1; 139 aa, - strand): AzicU6
- azicI (ADB02864.1; 348 aa, + strand): AzicI
- azicU7 (ADB02868.1; 286 aa, - strand): AzicU7. predicted role: biosynthetic, additional; domains Abi
- azicR5 (ADB02863.1; 214 aa, - strand): AzicR5. predicted role: regulatory
- azicR4 (ADB02869.1; 380 aa, - strand): AzicR4. predicted role: regulatory
- azicK (ADB02870.1; 322 aa, - strand): AzicK. predicted role: biosynthetic, additional; domain order PKS_AT
- azicJ (ADB02859.1; 108 aa, - strand): AzicJ. predicted role: biosynthetic, additional
- azicU8 (ADB02858.1; 265 aa, - strand): AzicU8. predicted role: other
- azicL (ADB02856.1; 339 aa, + strand): AzicL. predicted role: biosynthetic, additional
- azicU9 (ADB02857.1; 372 aa, + strand): AzicU9
- azicM (ADB02855.1; 494 aa, + strand): AzicM. predicted role: biosynthetic, additional; amp-binding domain accepting aspartic acid (ATP-PPi exchange assay [PMID 19928906]); domain order AMP-binding
- azicN (ADB02854.1; 396 aa, + strand): AzicN. predicted role: biosynthetic, additional; domains Orn_DAP_Arg_deC, Orn_Arg_deC_N
- azicP (ADB02860.1; 84 aa, + strand): AzicP. predicted role: biosynthetic, additional; domain order PP-binding
- azicQ (ADB02861.1; 382 aa, + strand): AzicQ. predicted role: biosynthetic, additional; domains Acyl-CoA_dh_N
- azicS (ADB02862.1; 363 aa, + strand): AzicS. predicted role: biosynthetic, additional; domains Acyl-CoA_dh_M, Acyl-CoA_dh_1
- azicT (ADB02871.1; 162 aa, + strand): AzicT. predicted role: biosynthetic, additional
- azicU10 (ADB02872.1; 305 aa, + strand): AzicU10
- azicV (ADB02873.1; 488 aa, + strand): AzicV. predicted role: biosynthetic, additional; amp-binding domain accepting cysteine (ATP-PPi exchange assay [PMID 19928906]); domain order AMP-binding
- azicW (ADB02874.1; 483 aa, + strand): AzicW. predicted role: transport

References: PMID 19928906